Prostaglandin D2
Danio rerio, Comparative Toxicogenomics Database, MeSH D015230

Effects on cell and tissue processes:
- [[Cadmium co-treated with [Polypropylenes results in increased abundance of Microplastics]] affects metabolic process] which results in decreased abundance of Prostaglandin D2, in Intestines (PMID 39288879)
- [[Cadmium co-treated with [Polyvinyl Chloride results in increased abundance of Microplastics]] affects metabolic process] which results in decreased abundance of Prostaglandin D2, in Intestines (PMID 39288879)
- [[Polypropylenes results in increased abundance of Microplastics] which affects metabolic process] which results in decreased abundance of Prostaglandin D2, in Intestines (PMID 39288879)
- [[Polyvinyl Chloride results in increased abundance of Microplastics] which affects metabolic process] which results in increased abundance of Prostaglandin D2, in Intestines (PMID 39288879)
